Module: Cymene degradation, p-cymene => p-cumate
KEGG module M00419
Class: Pathway modules > Xenobiotics biodegradation > Aromatics degradation

Reaction steps:
1. p-Cymene => p-Cumic alcohol. p-Cymene + Oxygen + 2 Reduced ferredoxin + 2 H+ <=> p-Cumic alcohol + 2 Oxidized ferredoxin + H2O (R05266, EC 1.14.15.25); catalysed by p-cymene methyl-monooxygenase (cymAa, K10616), p-cymene methyl-monooxygenase electron transfer component (cymAb, K18293).
2. p-Cumic alcohol => 4-Isopropylbenzaldehyde. p-Cumic alcohol + NAD+ <=> 4-Isopropylbenzaldehyde + NADH + H+ (R05232); catalysed by p-cumic alcohol dehydrogenase (cymB, K10617).
3. 4-Isopropylbenzaldehyde => p-Cumate. 4-Isopropylbenzaldehyde + NAD+ + H2O <=> p-Cumate + NADH + H+ (R05235, EC 1.2.1.29); catalysed by p-cumic aldehyde dehydrogenase (cymC, K10618).

Required orthologs, block by block:
1. complex of p-cymene methyl-monooxygenase (cymAa, K10616) + p-cymene methyl-monooxygenase electron transfer component (cymAb, K18293)
2. p-cumic alcohol dehydrogenase (cymB, K10617)
3. p-cumic aldehyde dehydrogenase (cymC, K10618)

Logical definition:
K10616+K18293 K10617 K10618

Pathways:
- Xylene degradation (map00622)
- Metabolic pathways (map01100)
- Microbial metabolism in diverse environments (map01120)
- Degradation of aromatic compounds (map01220)

Reaction modules:
- RM003  Methyl to carboxyl conversion on aromatic ring
